Organism: Homo sapiens

Regulation collected from pathway and interaction resources:
1. TP53 (Cellular tumor antigen p53) activates [this gene product] [BioGRID, DIP, HINT, HPRD, IntAct, Lit-BM-17, SPIKE, Wang; PMID 10075736, 18677113, 19075013, 26148237, 28487147, 29023092, 30045945, 11223036, 17080083, 19255450, 24667498, 10629057, 12393902, 15604276, 15916963, 17301054, 17875722, 18485870, 19305137, 19521340, 20174603, 20515689, 20705607, 21075307, 21088494, 21965653, 22266850, 22745160, 22807444, 23028042, 23671280, 24127580, 24659749, 25464845, 25825738, 25961923, 26812210, 27114532, 27249653, 30832340, 31066983, 33961781, 35674210, 9226370, 11528400, 17110929, 8895579, 35512704, 10608892, 10827196, 12370303, 12874296, 16024788, 16227609, 20724842, 21925390, 22374672, 23946421, 24445145, 25609649, 26186194, 26876197, 16713569]
2. MDM2 (E3 ubiquitin-protein ligase Mdm2) inhibits (majority of sources) or activates [this gene product] [BioGRID, HINT, HPRD, IntAct, Lit-BM-17, SIGNOR, SPIKE, Wang; PMID 11606419, 12483531, 12860999, 18219319, 24813712, 27621617, 32300648, 34551723, 10218570, 10608892, 12393902, 15604276, 17159902, 17301054, 17616658, 18566590, 19619542, 19683495, 19838211, 20473904, 20705607, 22266850, 22902369, 24755078, 25384516, 25659040, 26720344, 27215386, 27617579, 27777309, 28553961, 29262653, 29524278, 33961781, 35150860, 35992795, 21988832, 22493164, 10827196, 12370303, 12874296, 16055726, 16227609, 20484049, 20724842, 21925390, 22120712, 23028042, 23671280, 23946421, 25105592, 25512388, 25703327, 25809483, 25825738, 26001071, 26359458, 16511560, 12963717, 17145710]
3. CHEK2 (Serine/threonine-protein kinase Chk2) inhibits (majority of sources) or activates [this gene product] [HPRD, HPRD-phos, NCI-PID, PhosphoPoint, PhosphoSite, REACH, Reactome, SIGNOR, Sparser, Wang, dbPTM, iPTMnet; PMID 16163388, 16511560, 15788536, 16227609, 16511572, 16943424, 18356162, 19075013, 19432880, 19808970, 22120712, 23277204, 34627839, 19573810, 20860841, 23002429, 26095524, 28690977, 29065514, 33322746]
4. ATM (Serine-protein kinase ATM) inhibits (majority of sources) or activates [this gene product] [HPRD, HPRD-phos, NCI-PID, PhosphoPoint, PhosphoSite, REACH, Reactome, SIGNOR, SPIKE, Sparser, Wang, iPTMnet; PMID 15788536, 16163388, 16511560, 16943424, 17512070, 20651945, 20860841, 23002429, 28096294, 28690977, 29065514, 30319942, 33396576, 33924934, 16082221]
5. [this gene product] ([this gene product]) inhibits [this gene product] [DIP, HINT, SIGNOR; PMID 10218570, 17301054, 18219319, 18677113, 19084022, 19255450, 19910468, 22745160, 24127580, 24755078, 26148237, 30809370, 31066983, 12393902]
6. CSNK1A1 (Casein kinase I isoform alpha) activates [this gene product] [BioGRID, ELM, HINT, HPRD, IntAct, PhosphoSite, SIGNOR, SPIKE, Sparser, Wang, iPTMnet; PMID 33667384, 16024788, 16511560, 31462704, 33961781, 35271311, 17110929, 23028042, 27114532, 29793495, 30689920, 33918307]
7. ABL1 (Tyrosine-protein kinase ABL1) inhibits [this gene product] [PhosphoSite, REACH, SPIKE, Sparser, iPTMnet; PMID 26148237, 29348869, 20651945, 28690977, 29262653, 19075013, 20841568]
8. CHEK1 (Serine/threonine-protein kinase Chk1) inhibits [this gene product] [BioGRID, HINT, HPRD, PhosphoPoint, PhosphoSite, RLIMS-P, SIGNOR, SPIKE, Sparser, dbPTM, iPTMnet; PMID 16163388, 16511572, 17110929, 18356162, 30689920]
9. USP7 (Ubiquitin C-terminal hydrolase 7) activates [this gene product] [ELM, HINT, HPRD, IntAct, LMPID, Lit-BM-17, SIGNOR, SPIKE; PMID 20713061, 15916963, 18566590, 31519875, 16082221]
10. AKT1 (RAC-alpha serine/threonine-protein kinase) activates [this gene product] [HPRD, PhosphoNetworks, PhosphoPoint, PhosphoSite, RLIMS-P, SIGNOR, Wang, iPTMnet; PMID 16163388, 16511560, 18356162]
11. PPM1D (Protein phosphatase 1D) activates [this gene product] [REACH, SIGNOR; PMID 28439615, 19808970, 33309518]
12. CDK1 (Cyclin-dependent kinase 1) inhibits [this gene product] [HINT, HPRD, PhosphoPoint, PhosphoSite, SIGNOR, iPTMnet; PMID 15735705, 32511789]
13. PELI1 (E3 ubiquitin-protein ligase pellino homolog 1) activates [this gene product] [HINT, SIGNOR; PMID 29523541, 33961781]
14. BIRC6+RPS27A complex activates [this gene product] [SIGNOR; PMID 34199813]
15. BIRC6+UBA52 complex activates [this gene product] [SIGNOR; PMID 34199813]
16. BIRC6+UBB complex activates [this gene product] [SIGNOR; PMID 34199813]
17. BIRC6+UBC complex activates [this gene product] [SIGNOR; PMID 34199813]
18. CASP3 (Caspase-3) acts on [this gene product] [HPRD, HPRD-phos; PMID 11840332]
19. CDK4 (Cyclin-dependent kinase 4) activates [this gene product] [PhosphoSite, Wang; PMID 27927748]
20. RPS27A+UBE2A complex activates [this gene product] [SIGNOR; PMID 34199813]
21. RPS27A+UBE2B complex activates [this gene product] [SIGNOR; PMID 34199813]
22. RPS27A+UBE2C complex activates [this gene product] [SIGNOR; PMID 34199813]
23. RPS27A+UBE2D1 complex activates [this gene product] [SIGNOR; PMID 34199813]
24. RPS27A+UBE2D2 complex activates [this gene product] [SIGNOR; PMID 34199813]
25. RPS27A+UBE2D3 complex activates [this gene product] [SIGNOR; PMID 34199813]
26. RPS27A+UBE2D4 complex activates [this gene product] [SIGNOR; PMID 34199813]
27. RPS27A+UBE2E1 complex activates [this gene product] [SIGNOR; PMID 34199813]
28. RPS27A+UBE2E2 complex activates [this gene product] [SIGNOR; PMID 34199813]
29. RPS27A+UBE2E3 complex activates [this gene product] [SIGNOR; PMID 34199813]
30. RPS27A+UBE2G1 complex activates [this gene product] [SIGNOR; PMID 34199813]
31. RPS27A+UBE2G2 complex activates [this gene product] [SIGNOR; PMID 34199813]
32. RPS27A+UBE2H complex activates [this gene product] [SIGNOR; PMID 34199813]
33. RPS27A+UBE2I complex activates [this gene product] [SIGNOR; PMID 34199813]
34. RPS27A+UBE2J1 complex activates [this gene product] [SIGNOR; PMID 34199813]
35. RPS27A+UBE2J2 complex activates [this gene product] [SIGNOR; PMID 34199813]
36. RPS27A+UBE2K complex activates [this gene product] [SIGNOR; PMID 34199813]
37. RPS27A+UBE2L3 complex activates [this gene product] [SIGNOR; PMID 34199813]
38. RPS27A+UBE2L5 complex activates [this gene product] [SIGNOR; PMID 34199813]
39. RPS27A+UBE2L6 complex activates [this gene product] [SIGNOR; PMID 34199813]
40. RPS27A+UBE2M complex activates [this gene product] [SIGNOR; PMID 34199813]
41. RPS27A+UBE2N complex activates [this gene product] [SIGNOR; PMID 34199813]
42. RPS27A+UBE2NL complex activates [this gene product] [SIGNOR; PMID 34199813]
43. RPS27A+UBE2Q1 complex activates [this gene product] [SIGNOR; PMID 34199813]
44. RPS27A+UBE2Q2 complex activates [this gene product] [SIGNOR; PMID 34199813]
45. RPS27A+UBE2R2 complex activates [this gene product] [SIGNOR; PMID 34199813]
46. RPS27A+UBE2S complex activates [this gene product] [SIGNOR; PMID 34199813]
47. RPS27A+UBE2T complex activates [this gene product] [SIGNOR; PMID 34199813]
48. RPS27A+UBE2U complex activates [this gene product] [SIGNOR; PMID 34199813]
49. RPS27A+UBE2V1 complex activates [this gene product] [SIGNOR; PMID 34199813]
50. RPS27A+UBE2V2 complex activates [this gene product] [SIGNOR; PMID 34199813]
51. RPS27A+UBE2W complex activates [this gene product] [SIGNOR; PMID 34199813]
52. RPS27A+UBE2Z complex activates [this gene product] [SIGNOR; PMID 34199813]
53. UBA52+UBE2A complex activates [this gene product] [SIGNOR; PMID 34199813]
54. UBA52+UBE2B complex activates [this gene product] [SIGNOR; PMID 34199813]
55. UBA52+UBE2C complex activates [this gene product] [SIGNOR; PMID 34199813]
56. UBA52+UBE2D1 complex activates [this gene product] [SIGNOR; PMID 34199813]
57. UBA52+UBE2D2 complex activates [this gene product] [SIGNOR; PMID 34199813]
58. UBA52+UBE2D3 complex activates [this gene product] [SIGNOR; PMID 34199813]
59. UBA52+UBE2D4 complex activates [this gene product] [SIGNOR; PMID 34199813]
60. UBA52+UBE2E1 complex activates [this gene product] [SIGNOR; PMID 34199813]
61. UBA52+UBE2E2 complex activates [this gene product] [SIGNOR; PMID 34199813]
62. UBA52+UBE2E3 complex activates [this gene product] [SIGNOR; PMID 34199813]
63. UBA52+UBE2G1 complex activates [this gene product] [SIGNOR; PMID 34199813]
64. UBA52+UBE2G2 complex activates [this gene product] [SIGNOR; PMID 34199813]
65. UBA52+UBE2H complex activates [this gene product] [SIGNOR; PMID 34199813]
66. UBA52+UBE2I complex activates [this gene product] [SIGNOR; PMID 34199813]
67. UBA52+UBE2J1 complex activates [this gene product] [SIGNOR; PMID 34199813]
68. UBA52+UBE2J2 complex activates [this gene product] [SIGNOR; PMID 34199813]
69. UBA52+UBE2K complex activates [this gene product] [SIGNOR; PMID 34199813]
70. UBA52+UBE2L3 complex activates [this gene product] [SIGNOR; PMID 34199813]
71. UBA52+UBE2L5 complex activates [this gene product] [SIGNOR; PMID 34199813]
72. UBA52+UBE2L6 complex activates [this gene product] [SIGNOR; PMID 34199813]
73. UBA52+UBE2M complex activates [this gene product] [SIGNOR; PMID 34199813]
74. UBA52+UBE2N complex activates [this gene product] [SIGNOR; PMID 34199813]
75. UBA52+UBE2NL complex activates [this gene product] [SIGNOR; PMID 34199813]
76. UBA52+UBE2Q1 complex activates [this gene product] [SIGNOR; PMID 34199813]
77. UBA52+UBE2Q2 complex activates [this gene product] [SIGNOR; PMID 34199813]
78. UBA52+UBE2R2 complex activates [this gene product] [SIGNOR; PMID 34199813]
79. UBA52+UBE2S complex activates [this gene product] [SIGNOR; PMID 34199813]
80. UBA52+UBE2T complex activates [this gene product] [SIGNOR; PMID 34199813]
81. UBA52+UBE2U complex activates [this gene product] [SIGNOR; PMID 34199813]
82. UBA52+UBE2V1 complex activates [this gene product] [SIGNOR; PMID 34199813]
83. UBA52+UBE2V2 complex activates [this gene product] [SIGNOR; PMID 34199813]
84. UBA52+UBE2W complex activates [this gene product] [SIGNOR; PMID 34199813]
85. UBA52+UBE2Z complex activates [this gene product] [SIGNOR; PMID 34199813]
86. UBB+UBE2A complex activates [this gene product] [SIGNOR; PMID 34199813]
87. UBB+UBE2B complex activates [this gene product] [SIGNOR; PMID 34199813]
88. UBB+UBE2C complex activates [this gene product] [SIGNOR; PMID 34199813]
89. UBB+UBE2D1 complex activates [this gene product] [SIGNOR; PMID 34199813]
90. UBB+UBE2D2 complex activates [this gene product] [SIGNOR; PMID 34199813]
91. UBB+UBE2D3 complex activates [this gene product] [SIGNOR; PMID 34199813]
92. UBB+UBE2D4 complex activates [this gene product] [SIGNOR; PMID 34199813]
93. UBB+UBE2E1 complex activates [this gene product] [SIGNOR; PMID 34199813]
94. UBB+UBE2E2 complex activates [this gene product] [SIGNOR; PMID 34199813]
95. UBB+UBE2E3 complex activates [this gene product] [SIGNOR; PMID 34199813]
96. UBB+UBE2G1 complex activates [this gene product] [SIGNOR; PMID 34199813]
97. UBB+UBE2G2 complex activates [this gene product] [SIGNOR; PMID 34199813]
98. UBB+UBE2H complex activates [this gene product] [SIGNOR; PMID 34199813]
99. UBB+UBE2I complex activates [this gene product] [SIGNOR; PMID 34199813]
100. UBB+UBE2J1 complex activates [this gene product] [SIGNOR; PMID 34199813]
101. UBB+UBE2J2 complex activates [this gene product] [SIGNOR; PMID 34199813]
102. UBB+UBE2K complex activates [this gene product] [SIGNOR; PMID 34199813]
103. UBB+UBE2L3 complex activates [this gene product] [SIGNOR; PMID 34199813]
104. UBB+UBE2L5 complex activates [this gene product] [SIGNOR; PMID 34199813]
105. UBB+UBE2L6 complex activates [this gene product] [SIGNOR; PMID 34199813]
106. UBB+UBE2M complex activates [this gene product] [SIGNOR; PMID 34199813]
107. UBB+UBE2N complex activates [this gene product] [SIGNOR; PMID 34199813]
108. UBB+UBE2NL complex activates [this gene product] [SIGNOR; PMID 34199813]
109. UBB+UBE2Q1 complex activates [this gene product] [SIGNOR; PMID 34199813]
110. UBB+UBE2Q2 complex activates [this gene product] [SIGNOR; PMID 34199813]
111. UBB+UBE2R2 complex activates [this gene product] [SIGNOR; PMID 34199813]
112. UBB+UBE2S complex activates [this gene product] [SIGNOR; PMID 34199813]
113. UBB+UBE2T complex activates [this gene product] [SIGNOR; PMID 34199813]
114. UBB+UBE2U complex activates [this gene product] [SIGNOR; PMID 34199813]
115. UBB+UBE2V1 complex activates [this gene product] [SIGNOR; PMID 34199813]
116. UBB+UBE2V2 complex activates [this gene product] [SIGNOR; PMID 34199813]
117. UBB+UBE2W complex activates [this gene product] [SIGNOR; PMID 34199813]
118. UBB+UBE2Z complex activates [this gene product] [SIGNOR; PMID 34199813]
119. UBC+UBE2A complex activates [this gene product] [SIGNOR; PMID 34199813]
120. UBC+UBE2B complex activates [this gene product] [SIGNOR; PMID 34199813]
121. UBC+UBE2C complex activates [this gene product] [SIGNOR; PMID 34199813]
122. UBC+UBE2D1 complex activates [this gene product] [SIGNOR; PMID 34199813]
123. UBC+UBE2D2 complex activates [this gene product] [SIGNOR; PMID 34199813]
124. UBC+UBE2D3 complex activates [this gene product] [SIGNOR; PMID 34199813]
125. UBC+UBE2D4 complex activates [this gene product] [SIGNOR; PMID 34199813]
126. UBC+UBE2E1 complex activates [this gene product] [SIGNOR; PMID 34199813]
127. UBC+UBE2E2 complex activates [this gene product] [SIGNOR; PMID 34199813]
128. UBC+UBE2E3 complex activates [this gene product] [SIGNOR; PMID 34199813]
129. UBC+UBE2G1 complex activates [this gene product] [SIGNOR; PMID 34199813]
130. UBC+UBE2G2 complex activates [this gene product] [SIGNOR; PMID 34199813]
131. UBC+UBE2H complex activates [this gene product] [SIGNOR; PMID 34199813]
132. UBC+UBE2I complex activates [this gene product] [SIGNOR; PMID 34199813]
133. UBC+UBE2J1 complex activates [this gene product] [SIGNOR; PMID 34199813]
134. UBC+UBE2J2 complex activates [this gene product] [SIGNOR; PMID 34199813]
135. UBC+UBE2K complex activates [this gene product] [SIGNOR; PMID 34199813]
136. UBC+UBE2L3 complex activates [this gene product] [SIGNOR; PMID 34199813]
137. UBC+UBE2L5 complex activates [this gene product] [SIGNOR; PMID 34199813]
138. UBC+UBE2L6 complex activates [this gene product] [SIGNOR; PMID 34199813]
139. UBC+UBE2M complex activates [this gene product] [SIGNOR; PMID 34199813]
140. UBC+UBE2N complex activates [this gene product] [SIGNOR; PMID 34199813]
141. UBC+UBE2NL complex activates [this gene product] [SIGNOR; PMID 34199813]
142. UBC+UBE2Q1 complex activates [this gene product] [SIGNOR; PMID 34199813]
143. UBC+UBE2Q2 complex activates [this gene product] [SIGNOR; PMID 34199813]
144. UBC+UBE2R2 complex activates [this gene product] [SIGNOR; PMID 34199813]
145. UBC+UBE2S complex activates [this gene product] [SIGNOR; PMID 34199813]
146. UBC+UBE2T complex activates [this gene product] [SIGNOR; PMID 34199813]
147. UBC+UBE2U complex activates [this gene product] [SIGNOR; PMID 34199813]
148. UBC+UBE2V1 complex activates [this gene product] [SIGNOR; PMID 34199813]
149. UBC+UBE2V2 complex activates [this gene product] [SIGNOR; PMID 34199813]
150. UBC+UBE2W complex activates [this gene product] [SIGNOR; PMID 34199813]
151. UBC+UBE2Z complex activates [this gene product] [SIGNOR; PMID 34199813]
152. Signalling regulators without a cited paper, each activates [this gene product]: ACVR1B, ARAF, CAMKK1, CDK3, CDK5, CDK6, CDK7, CLK2, CSK, CSNK1E, CSNK2A1, FGR, HIPK1, LATS1, MAP3K7, MAPK1, MAPK10, MAPK7, MAPK8, MAPK9, PAK6, PBK, PDPK1, PRKCI, PTK2, RIOK1, STK4, UHMK1, WEE1 [Wang]; AURKB, BUB1, CLK1, MAP2K4, NEK6, NUAK1, PAK1, PIK3C3, PRKACA, RPS6KA5, SRPK1 [PhosphoNetworks, Wang]
153. Signalling regulators without a cited paper, each acts on [this gene product]: MAPK14 [PhosphoSite]; PRKAA2 [iPTMnet]
154. TP53 (Cellular tumor antigen p53) induces transcription of [this gene product] [DoRothEA-A, ExTRI, HOCOMOCO, JASPAR, PAZAR, ReMap, RegNetwork, TRED, TRRUST, DoRothEA confidence A; PMID 10469568, 16492744, 17510313, 18172009, 18336191, 19521340, 20036872, 20080970, 20372076, 21394211, 21422812, 21750655, 22290440, 23474762, 9926934]
155. AR (Androgen receptor) regulates transcription of [this gene product] [HTRIdb; PMID 20610535]
156. ELK1 (ETS domain-containing protein Elk-1) regulates transcription of [this gene product] [DoRothEA-reviews, DoRothEA confidence A; PMID 19687146]
157. ETS1 (Protein C-ets-1) induces transcription of [this gene product] [ExTRI, NTNU.Curated, PAZAR, DoRothEA confidence D; PMID 18172009]
158. FOXP3 (Forkhead box protein P3) regulates transcription of [this gene product] [HTRIdb; PMID 20554955]
159. TP73 (Tumor protein p73) induces transcription of [this gene product] [ExTRI, HOCOMOCO, JASPAR, RegNetwork, TRED, DoRothEA confidence C; PMID 10469568]
160. TRIM28 (Transcription intermediary factor 1-beta) regulates transcription of [this gene product] [PAZAR; PMID 17542650]
161. hsa-miR-191 targets the mRNA of [this gene product] [miRTarBase; PMID 21084273, 25670033]
162. hsa-miR-34a targets the mRNA of [this gene product] [miRTarBase; PMID 22870278, 24532687]
163. hsa-miR-34a* targets the mRNA of [this gene product] [miRTarBase; PMID 32581023]
164. hsa-miR-661 targets the mRNA of [this gene product] [miRTarBase; PMID 24141721]
165. hsa-miR-885-3p targets the mRNA of [this gene product] [miRDeathDB, ncRDeathDB; PMID 22071691]
166. 42640 inhibits [this gene product] [SIGNOR; PMID 21075910]
167. Small molecules without a cited paper, each acts on [this gene product]: 148124, 41867 [CancerDrugsDB]
168. Phosphorylation at Tyr55 by ABL1 [PhosphoSite, REACH, Sparser; PMID 20651945, 28690977]
169. Phosphorylation at Ser96 by CDK1 [PhosphoSite, SIGNOR; PMID 15735705]
170. Phosphorylation at Tyr99 by ABL1 [PhosphoSite, REACH, Sparser; PMID 28690977, 29262653]
171. Phosphorylation at Ser289 by CSNK1A1 [PhosphoSite, SIGNOR, Sparser; PMID 23028042, 29793495, 30689920, 31462704, 33918307]
172. Phosphorylation at Ser314 by MAPK14 [PhosphoSite]; CDK4 [PhosphoSite]
173. Phosphorylation at Ser342 by CHEK2 [HPRD, KEA, NCI-PID, PhosphoSite, REACH, Reactome, SIGNOR, Sparser, dbPTM; PMID 16163388, 19573810, 20860841, 26095524, 28690977, 33322746]; ATM [NCI-PID, REACH, SIGNOR; PMID 16163388, 16943424, 28690977]; AKT1 [HPRD, KEA, PhosphoSite; PMID 16163388, 16511560]; CHEK1 [HPRD, KEA, PhosphoSite, SIGNOR; PMID 16163388]; PRKAA1 [PhosphoSite]
174. Cleavage at Asp361 by CASP3 [HPRD; PMID 11840332]
175. Phosphorylation at Ser367 by CHEK2 [HPRD, KEA, NCI-PID, PhosphoSite, REACH, RLIMS-P, Reactome, SIGNOR, Sparser, dbPTM; PMID 16163388, 16511560, 17110929, 16511572, 18356162, 19573810, 20860841, 23002429, 28690977, 30689920, 33322746]; CHEK1 [HPRD, KEA, NCI-PID, PhosphoSite, REACH, RLIMS-P, Reactome, SIGNOR, Sparser, dbPTM; PMID 16163388, 16511560, 17110929, 16511572, 18356162, 19573810, 20860841, 23002429, 28690977, 30689920, 33322746]; ATM [NCI-PID, REACH, SIGNOR, Sparser; PMID 16163388, 16943424, 17512070, 28690977]; AKT1 [HPRD, PhosphoNetworks, PhosphoSite, RLIMS-P, SIGNOR; PMID 18356162]
176. Dephosphorylation at Ser403 by PPM1D [SIGNOR; PMID 19808970, 33309518]
177. Phosphorylation at Ser403 by ATM [HPRD, KEA, NCI-PID, PhosphoSite, REACH, Reactome, SIGNOR, Sparser; PMID 15788536, 16163388, 16511560, 16943424, 17512070, 20651945, 20860841, 23002429, 28096294, 28690977, 29065514, 30319942, 33396576, 33924934]
178. Binding partners, no direction known: CD160 [HuRI, IntAct; PMID 25416956, 32296183]; E2F1 [HPRD, Lit-BM-17; PMID 12532331]; MKRN3 [HuRI, IntAct, Lit-BM-17; PMID 22493164, 27107012, 32296183]; Q3YBA8 [DOMINO, HINT, IntAct; PMID 16511560, 16511572]; RB1 [HINT, HPRD, SPIKE; PMID 16510145, 25703327]; SFN [HINT, HPRD, SPIKE; PMID 16511572, 35286747]; TP73 [DIP, HINT, HPRD; PMID 11223036, 21088494, 33961781]; UBC [HINT, SPIKE; PMID 16511560, 17110929, 24755078]; UBE2D1 [HINT, HPRD; PMID 12393902, 17301054]; YWHAB [HPRD, LMPID, SPIKE; PMID 16511560, 16227609, 16943424]; YWHAE [HINT, HPRD, IntAct, LMPID, SPIKE; PMID 16227609, 16511560, 18356162, 16511572, 36931259, 16943424]; YWHAG [BioGRID, DOMINO, HINT, HPRD, IntAct, LMPID, SPIKE; PMID 22556425, 24190973, 16511572, 16511560, 16227609, 16943424]; YWHAH [HPRD, LMPID, SPIKE; PMID 16511560, 16227609, 16943424]; YWHAQ [HPRD, LMPID; PMID 16511560, 16227609, 16943424]; YWHAZ [HPRD, LMPID, SPIKE; PMID 16511560, 16227609, 16943424]

Intercellular roles and location: intracellular

Target: MDM4
Identifier: O15151
Protein name: Protein Mdm4